Epn1: innate immunity interactions
Curated in InnateDB. Organism: Mus musculus.

- Complex of 291 interactors (physical association; G3bp1 rna, Mug1 rna, Sepsecs rna, Kif24 rna, Rtn3 rna, Tmem210 rna, Bpifb5 rna, Bcas1 rna, Mamld1 rna, 4933411K16Rik rna, Mfge8 rna, Tead3 rna, Cope rna, P4htm rna, Dnttip1 rna, Rab11fip2 rna, Dnajc10 rna, Src rna, Fbxo28 rna, Fstl4 rna, Mrpl15 rna, Zc3h10 rna, Mob3b rna, Mt4 rna, Bdkrb1 rna, Hmox1 rna, 6030452D12Rik rna, Ubr3 rna, Ikbke rna, Ctnna1 rna, Dcaf7 rna, Kndc1 rna, Camk1g rna, Dcaf5 rna, Hira rna, Ranbp2 rna, Kpnb1 rna, Mink1 rna, BC025446 rna, 1700019G17Rik rna, Ddx17 rna, Taar9 rna, Pgf rna, Mapk8ip2 rna, Rps2 rna, Slc25a4 rna, Chid1 rna, Slc25a1 rna, Pycrl rna, Tmprss3 rna, Gm6460 rna, Draxin rna, Tnxb rna, Fus rna, Rangap1 rna, Stk17b rna, Gtpbp6 rna, Fgfr4 rna, Miox rna, 2310061C15Rik rna, Tnrc6c rna, Nlrc5 rna, Epn1 rna, Dlst rna, Neu1 rna, Asb13 rna, Rere rna, Luc7l2 rna, Srsf1 rna, Ccnc rna, Ebf4 rna, Chd4 rna, Mknk2 rna, Hadh rna, Scarf2 rna, 2310036O22Rik rna, Acsf2 rna, Cxcr4 rna, Ddi2 rna, Mtch2 rna, Zfp692 rna, Ifngr2 rna, March6 rna, Rundc3a rna, Snhg3 rna, Kpna2 rna, Sox15 rna, BC005537 rna, Hdac10 rna, Pcsk7 rna, Npm3 rna, Pfkl rna, Gabarap rna, Serpina10 rna, Ddx51 rna, Sdk2 rna, Csnk1g2 rna, Pi4ka rna, Rnf115 rna, Sumo3 rna, Gnpat rna, Masp2 rna, Tbrg4 rna, Vamp2 rna, Sdf2l1 rna, Alg9 rna, Cth rna, Parvg rna, Tssk5 rna, Sh3rf1 rna, Zranb2 rna, Sec24c rna, Recql5 rna, Psmd6 rna, Parl rna, Rsl24d1 rna, Rnf5 rna, Mdn1 rna, Rab4b rna, Rexo1 rna, Thumpd3 rna, Atp13a2 rna, Pou2af1 rna, Timm23 rna, Chd3 rna, Tmbim6 rna, Ifrd2 rna, Srsf5 rna, Gnas rna, Smg5 rna, Hnrnpab rna, Mal rna, Pex19 rna, Srpr rna, Rnf4 rna, Olfr1163 rna, Traf2 rna, Bap1 rna, Aspa rna, Shisa5 rna, Acaca rna, Ddx50 rna, Olfr684 rna, Rbx1 rna, Coq6 rna, Dtnb rna, Eif4g1 rna, Morc2a rna, Opn5 rna, Anapc2 rna, Lrrc33 rna, Rabggtb rna, Pdia6 rna, Tcf3 rna, Glt8d1 rna, Wdr61 rna, Inhbb rna, Adnp2 rna, Ilf3 rna, Ubp1 rna, Ranbp3 rna, R3hdm1 rna, Mcm7 rna, Xrn2 rna, Hiat1 rna, Mcm4 rna, Pa2g4 rna, P2rx4 rna, Dand5 rna, Slc29a1 rna, Elovl1 rna, Ccna2 rna, Rbm38 rna, Dtymk rna, Appbp2 rna, ORF61 rna, Mef2d rna, Mkrn1 rna, Tkt rna, Ddx49 rna, Dgkz rna, Amy1 rna, Nat10 rna, Ankzf1 rna, Cabin1 rna, Ptp4a2 rna, Lactb2 rna, Pml rna, Imp3 rna, Polr2d rna, Bst2 rna, Emd rna, 2010204K13Rik rna, D4Wsu53e rna, Lrrc71 rna, Rcl1 rna, Arhgap23 rna, Ahcy rna, Bhlhe40 rna, Cyb5r1 rna, Bag3 rna, Ivns1abp rna, Lphn1 rna, Ak2 rna, Spcs3 rna, Tug1 rna, Nedd8 rna, B4galt1 rna, Pitpnm2 rna, 2410001C21Rik rna, Actc1 rna, Rasal1 rna, Rnf123 rna, TDPOZ1 rna, 1300001I01Rik rna, Xrcc6bp1 rna, Rer1 rna, Cyb5b rna, Pcnp rna, Stmn1 rna, Nup62 rna, Gna11 rna, Ncapd2 rna, Dpp7 rna, Vipas39 rna, Arfgap1 rna, Cd72 rna, Mll2 rna, Klhdc2 rna, Mll3 rna, Rmnd1 rna, 2810008D09Rik rna, Wdr77 rna, Slc35c2 rna, Tlk2 rna, Pdcd6 rna, Irf3 rna, Rgl2 rna, Rrnad1 rna, Clk1 rna, BC005624 rna, Zcchc17 rna, Fermt3 rna, Dync1li1 rna, Ing4 rna, Ace rna, Mettl22 rna, Tef rna, Dnaja3 rna, Pafah1b3 rna, Pdcd11 rna, Atp2a1 rna, Sall1 rna, Ctsa rna, Atg4d rna, Rbm6 rna, Slc25a12 rna, Psmb7 rna, Dctn2 rna, Ino80 rna, Chtop rna, Fbxl3 rna, Bmi1 rna, Csnk1d rna, Arl1 rna, Clcn4-2 rna, Tuba3a rna, Oxct1 rna, Trim25 rna, Tbc1d23 rna, Pnp rna, Mbtd1 rna, Trim11 rna, Akt3 rna, Kif1c rna, Prpsap1 rna, Smap2 rna, Larp1 rna, Olfr456 rna, Supt4h1 rna, Spata2 rna, Uhrf1bp1l rna, Sae1 rna). rna immunoprecipitation, B cell, spleen, PMID 23553835